Organism: Homo sapiens
Source: PhosphoSitePlus regulatory sites

Modified sites with a known effect (5):
- K553 ubiquitylation: TAALSPPkATVSDTC | function: protein degradation | process: cell growth, inhibited | PMID 19880496
- K573 ubiquitylation: SLLEILPkSSERTPL | function: protein degradation | process: cell growth, inhibited | PMID 19880496
- Y591 phosphorylation: SSQAQMDyRRLQPSC | function: molecular association, regulation; phosphorylation | process: carcinogenesis, induced; cell differentiation, induced; signaling pathway regulation | protein binding: Syk (induced); SHP-1 (induced) | note: regulates TPO mediated signaling; regulates TPO-R signaling; induces phosphorylation of Syk, ERK1/2. MAPK pathway regulation | PMID 24607955; 33384332; 36229456
- Y626 phosphorylation: THIANHSyLPLSYWQ | process: carcinogenesis, induced; cell differentiation, induced; cell growth, induced; signaling pathway regulation | note: regulates TPO mediated signaling; regulates TPO-R signaling; increase colony-forming unit megakaryocytes | PMID 27222706; 33384332; 36229456
- Y631 phosphorylation: HSYLPLSyWQQP___ | function: molecular association, regulation | process: carcinogenesis, induced; cell differentiation, induced; signaling pathway regulation | protein binding: tensin 2 (induced) | note: regulates TPO mediated signaling; regulates TPO-R signaling | PMID 21527831; 33384332; 36229456

Protein: MPL (MPL proto-oncogene, thrombopoietin receptor)
Protein type: Membrane protein, integral; Receptor, cytokine
UniProt: P40238
